# Argininosuccinate synthase (gene ARGG, UniProt P13256, HMDBP12533); also called Citrulline--aspartate ligase

Organism: Methanococcus vannielii
EC: 6.3.4.5
Domains: Arginosuc_synth (PF00764)

## Reactions
Adenosine triphosphate + Citrulline + L-Aspartic acid = Adenosine monophosphate + Pyrophosphate + Argininosuccinic acid (experimental data; R01954)

## Associated metabolites
Carbamoyl

## Pathways
L-arginine biosynthesis

## Gene Ontology
Biological process: arginine biosynthetic process
Cellular component: cytoplasm
Molecular function: ATP binding; argininosuccinate synthase activity

## References
PMID 3133361